Text mining of the figure suggests these Homo sapiens genes: CP, CRP, APC, AGT, APOH, LBP, HPX, KLK8, TF, CS, F2, TTR, SERPINA1, PTGDS, HSPG2, MASP2, HP, APOA1, AMBP, GSN, FGA, LMAN2, TYMP

Caption: Pathways and networks associated with proteins with differential abundance according to IPA. (A) The top canonical pathway significantly associated with the differentially expressed proteins - Acute Phase Response Signaling (p = 6,99 e−14). (B) Highest ranked protein network of functional associations between 23 proteins with differential abundance - Cancer, Organism injury and abnormalities and Gastrointestinal Disease. Most of the proteins with differential abundance are closely connected in the network through three major nodes: P38 MARK, Pro-inflamatory cytokine and ERK1/2. The network is graphically displayed with proteins as nodes and the biological relationships between the nodes as lines. The color of the shapes indicates the degree of over-expression (red) or under-expression (green) of the corresponding protein in PCa compared to BPH samples. Direct connection between molecules is represented by a solid line and indirect connection by broken line. The length of a line reflects published evidence supporting the node-to-node relationship concerned. (C) Selected subset of proteins with differential abundance associated with cancer in humans or cancer cell lines.
Paper: Proteomics analysis of urine reveals acute phase response proteins as candidate diagnostic biomarkers for prostate cancer. Katarina Davalieva, et al. Proteome Sci. 2015;13:2. PMC4316650, F3
Pathway figure: Pathways and networks associated with proteins with differential abundance according to IPA
